Organism: Streptococcus pyogenes serotype M18 (strain MGAS8232)

Sub-pathway: CoA from (R)-pantothenate
Step 1 of 5: Pantothenate kinase, gene coaA (spyM18_1183), UniProt Q8P0V9, EC 2.7.1.33
  (R)-pantothenate + ATP = (R)-4'-phosphopantothenate + ADP + H(+) [RHEA:16373]
  Location: Cytoplasm
Step 4 of 5: Phosphopantetheine adenylyltransferase, gene coaD (spyM18_1554), UniProt P63823, EC 2.7.7.3
  (R)-4'-phosphopantetheine + ATP + H(+) = 3'-dephospho-CoA + diphosphate [RHEA:19801]
  Cofactors: Mg(2+)
  Location: Cytoplasm
  Evidence for the pathway: by sequence model
Step 5 of 5: Dephospho-CoA kinase, gene coaE (spyM18_0556), UniProt P63834, EC 2.7.1.24
  3'-dephospho-CoA + ATP = ADP + CoA + H(+) [RHEA:18245]
  Location: Cytoplasm
  Function: Catalyzes the phosphorylation of the 3'-hydroxyl group of dephosphocoenzyme A to form coenzyme A.
  Evidence for the pathway: by sequence model

Pathway: coenzyme A biosynthesis (cofactor biosynthesis) in Streptococcus pyogenes serotype M18 (strain MGAS8232).
